MNXR200722: reaction in the MetaNetX namespace

Reaction: a drug (MNXM1136198) [side 1] = a drug (MNXM1136198) [side 2]
Mass and charge balanced. Transport between compartments.
Compounds:
- a drug (MNXM1136198; metacycM:Drugs)

The same reaction in each source database:
- MetaCyc TRANS-RXN0-596: a drug [inside] => a drug [outside]
